N-3-Oxo-dodecanoyl-L-homoserine lactone
KEGG compound C21201
Also called: 3-Oxo-C12-HSL; 3-Oxo-N-[(3S)-tetrahydro-2-oxo-3-furanyl]-dodecanamide; N-(3-Oxododecanoyl)-L-homoserine lactone

Properties
  Formula: C16H27NO4
  Exact mass: 297.1940
  Mol weight: 297.39

Pathways
  Quorum sensing (map02024)
  Biofilm formation - Pseudomonas aeruginosa (map02025)

Classification
  Lipids > FA  Fatty acyls > FA08 Fatty amides > FA0803 Fatty acyl homoserine lactones

Cross-references
  CAS: 168982-69-2
  PubChem: 316933499
  LIPIDMAPS: LMFA08030001
  PDB-CCD: OHN[PDBj]
